chromium hexavalent ion (part 2 of 2)
Rattus norvegicus, Comparative Toxicogenomics Database, MeSH C074702

- [Potassium Dichromate results in increased abundance of chromium hexavalent ion] which results in decreased expression of SIRT1 protein (PMID 30974164, 35307491, 36849043)
- Resveratrol inhibits the reaction [chromium hexavalent ion results in decreased expression of SIRT1 mRNA] (PMID 35024197)
- Ascorbic Acid inhibits the reaction [chromium hexavalent ion results in decreased activity of SOD1 protein] (PMID 17822687)
- Resveratrol inhibits the reaction [chromium hexavalent ion results in decreased expression of SOD2 mRNA] (PMID 35024197)
- Resveratrol inhibits the reaction [chromium hexavalent ion results in decreased expression of SOD2 protein] (PMID 35024197)
- [Potassium Dichromate results in increased abundance of chromium hexavalent ion] which affects the expression of SRD5A1 protein (PMID 38532648)
- [Potassium Dichromate results in increased abundance of chromium hexavalent ion] which results in decreased expression of SRD5A1 protein (PMID 33675932)
- Ascorbic Acid inhibits the reaction [chromium hexavalent ion results in decreased expression of STAR mRNA] (PMID 18602937)
- [Potassium Dichromate results in increased abundance of chromium hexavalent ion] which results in decreased expression of STAR protein (PMID 33675932)
- Ellagic Acid inhibits the reaction [chromium hexavalent ion results in increased expression of TNF protein] (PMID 36108929)
- [Potassium Dichromate results in increased abundance of chromium hexavalent ion] which results in increased expression of TNF protein (PMID 28988497)
- Resveratrol inhibits the reaction [chromium hexavalent ion results in increased expression of TNF protein] (PMID 35024197)
- S-allylcysteine inhibits the reaction [[Potassium Dichromate results in increased abundance of chromium hexavalent ion] which results in increased expression of TNF protein] (PMID 28988497)
- [6-chloro-2,3,4,9-tetrahydro-1H-carbazole-1-carboxamide co-treated with [Potassium Dichromate results in increased abundance of chromium hexavalent ion]] results in increased acetylation of TP53 protein (PMID 35307491)
- [Potassium Dichromate results in increased abundance of chromium hexavalent ion] which results in increased acetylation of TP53 protein (PMID 35307491)

Effects on cell and tissue processes:
- [Potassium Dichromate results in increased abundance of chromium hexavalent ion] which results in decreased 17-beta-hydroxysteroid dehydrogenase (NADP+) activity (PMID 33675932)
- [Potassium Dichromate results in increased abundance of chromium hexavalent ion] which results in decreased 3beta-hydroxysteroid dehydrogenase activity (PMID 33675932)
- [Potassium Dichromate results in increased abundance of chromium hexavalent ion] which results in increased acid phosphatase activity, in Serum (PMID 28988497)
- S-allylcysteine inhibits the reaction [[Potassium Dichromate results in increased abundance of chromium hexavalent ion] which results in increased acid phosphatase activity], in Serum (PMID 28988497)
- chromium hexavalent ion results in decreased aconitate hydratase activity, in Kidney, Mitochondria (PMID 36108929)
- [Potassium Dichromate results in increased abundance of chromium hexavalent ion] which results in increased alkaline phosphatase activity, in Serum (PMID 28988497)
- S-allylcysteine inhibits the reaction [[Potassium Dichromate results in increased abundance of chromium hexavalent ion] which results in increased alkaline phosphatase activity], in Serum (PMID 28988497)
- [Potassium Dichromate results in increased abundance of chromium hexavalent ion] which affects androgen metabolic process, in Serum (PMID 33675932)
- [[Potassium Dichromate results in increased abundance of chromium hexavalent ion] which affects androgen metabolic process] which results in decreased abundance of Testosterone, in Serum (PMID 33675932)
- chromium hexavalent ion results in decreased antioxidant activity, in Placenta (PMID 28077780)
- [6-chloro-2,3,4,9-tetrahydro-1H-carbazole-1-carboxamide co-treated with [Potassium Dichromate results in increased abundance of chromium hexavalent ion]] results in increased apoptotic process, in Ovary, Germ Cells (PMID 35307491)
- chromium hexavalent ion results in increased apoptotic process, in Hepatocytes (PMID 35024197)
- chromium hexavalent ion results in increased apoptotic process, in Oocytes (PMID 24530425)
- chromium hexavalent ion results in increased apoptotic process, in Granulosa Cells (PMID 24530425)
- [Potassium Dichromate results in increased abundance of chromium hexavalent ion] which results in increased apoptotic process, in Liver (PMID 30974164)
- [Potassium Dichromate results in increased abundance of chromium hexavalent ion] which results in increased apoptotic process, in Ovary, Germ Cells (PMID 35307491)
- [Potassium Dichromate results in increased abundance of chromium hexavalent ion] which results in increased apoptotic process, in Testis (PMID 36849043)
- Resveratrol inhibits the reaction [chromium hexavalent ion results in increased apoptotic process], in Hepatocytes (PMID 35024197)
- [Potassium Dichromate results in increased abundance of chromium hexavalent ion] which affects ATP metabolic process, in Testis (PMID 36849043)
- [[Potassium Dichromate results in increased abundance of chromium hexavalent ion] which affects ATP metabolic process] which results in decreased abundance of Adenosine Triphosphate, in Testis (PMID 36849043)
- chromium hexavalent ion results in decreased cellular respiration, in Kidney, Mitochondria (PMID 36108929)
- Ellagic Acid inhibits the reaction [chromium hexavalent ion results in decreased cellular respiration], in Kidney, Mitochondria (PMID 36108929)
- Acetylcysteine inhibits the reaction [chromium hexavalent ion results in increased creatine biosynthetic process], in Serum (PMID 30236763)
- chromium hexavalent ion results in increased creatine biosynthetic process, in Serum (PMID 30236763)
- Sirolimus inhibits the reaction [chromium hexavalent ion results in increased creatine biosynthetic process], in Serum (PMID 30236763)
- chromium hexavalent ion affects creatinine metabolic process, in Serum (PMID 36108929)
- [chromium hexavalent ion affects creatinine metabolic process] which results in increased abundance of Creatinine, in Serum (PMID 36108929)
- Ellagic Acid inhibits the reaction [[chromium hexavalent ion affects creatinine metabolic process] which results in increased abundance of Creatinine], in Serum (PMID 36108929)
- chromium hexavalent ion results in decreased detection of oxidative stress, in Plasma (PMID 25846368)
- chromium hexavalent ion results in increased detection of oxidative stress, in Liver (PMID 35024197)
- [chromium hexavalent ion results in increased detection of oxidative stress] which results in decreased abundance of Glutathione, in Liver (PMID 35024197)
- [chromium hexavalent ion results in increased detection of oxidative stress] which results in increased abundance of Malondialdehyde, in Liver (PMID 35024197)
- [Potassium Dichromate results in increased abundance of chromium hexavalent ion] which results in increased detection of oxidative stress, in Testis (PMID 36849043)
- [[Potassium Dichromate results in increased abundance of chromium hexavalent ion] which results in increased detection of oxidative stress] which results in decreased abundance of Glutathione, in Testis (PMID 36849043)
- [[Potassium Dichromate results in increased abundance of chromium hexavalent ion] which results in increased detection of oxidative stress] which results in increased abundance of Malondialdehyde, in Testis (PMID 36849043)
- Resveratrol inhibits the reaction [[chromium hexavalent ion results in increased detection of oxidative stress] which results in decreased abundance of Glutathione], in Liver (PMID 35024197)
- Resveratrol inhibits the reaction [[chromium hexavalent ion results in increased detection of oxidative stress] which results in increased abundance of Malondialdehyde], in Liver (PMID 35024197)
- chromium hexavalent ion results in increased DNA catabolic process, endonucleolytic, in Leukocytes (PMID 35024197)
- [Potassium Dichromate results in increased abundance of chromium hexavalent ion] which results in increased DNA catabolic process, endonucleolytic, in Testis (PMID 36849043)
- Resveratrol inhibits the reaction [chromium hexavalent ion results in increased DNA catabolic process, endonucleolytic], in Leukocytes (PMID 35024197)
- chromium hexavalent ion results in decreased DNA methylation, in Blood Cells (PMID 25846368)
- chromium hexavalent ion affects estrogen biosynthetic process, in Serum (PMID 32679048)
- [chromium hexavalent ion affects estrogen biosynthetic process] which results in increased abundance of Estradiol, in Serum (PMID 32679048)
- [Potassium Dichromate results in increased abundance of chromium hexavalent ion] which affects estrogen metabolic process, in Serum (PMID 33675932)
- [[Potassium Dichromate results in increased abundance of chromium hexavalent ion] which affects estrogen metabolic process] which results in increased abundance of Estradiol, in Serum (PMID 33675932)
- chromium hexavalent ion results in decreased glutathione biosynthetic process, in Kidney (PMID 30236763)
- Sirolimus inhibits the reaction [chromium hexavalent ion results in decreased glutathione biosynthetic process], in Kidney (PMID 30236763)
- chromium hexavalent ion affects glutathione metabolic process, in Sertoli Cells (PMID 32679048)
- [chromium hexavalent ion affects glutathione metabolic process] which results in decreased abundance of Glutathione, in Sertoli Cells (PMID 32679048)
- [Potassium Dichromate results in increased abundance of chromium hexavalent ion] which affects glutathione metabolic process (PMID 28988497)
- [[Potassium Dichromate results in increased abundance of chromium hexavalent ion] which affects glutathione metabolic process] which results in decreased abundance of Glutathione (PMID 28988497)
- S-allylcysteine inhibits the reaction [[[Potassium Dichromate results in increased abundance of chromium hexavalent ion] which affects glutathione metabolic process] which results in decreased abundance of Glutathione] (PMID 28988497)
- chromium hexavalent ion results in decreased glutathione peroxidase activity, in Plasma (PMID 25846368)
- chromium hexavalent ion results in decreased glutathione peroxidase activity, in Sertoli Cells (PMID 32679048)
- [Potassium Dichromate results in increased abundance of chromium hexavalent ion] which results in decreased glutathione peroxidase activity (PMID 28988497)
- S-allylcysteine inhibits the reaction [[Potassium Dichromate results in increased abundance of chromium hexavalent ion] which results in decreased glutathione peroxidase activity] (PMID 28988497)
- chromium hexavalent ion results in decreased glutathione transferase activity, in Sertoli Cells (PMID 32679048)
- chromium hexavalent ion affects hydrogen peroxide metabolic process, in Sertoli Cells (PMID 32679048)
- [chromium hexavalent ion affects hydrogen peroxide metabolic process] which results in increased abundance of Hydrogen Peroxide, in Sertoli Cells (PMID 32679048)
- chromium hexavalent ion results in increased inflammatory response, in Hepatocytes (PMID 35024197)
- chromium hexavalent ion affects iron ion homeostasis, in Duodenum (PMID 24418189)
- chromium hexavalent ion affects iron ion homeostasis, in Liver (PMID 24418189)
- chromium hexavalent ion affects iron ion homeostasis, in Serum (PMID 24418189)
- [Potassium Dichromate results in increased abundance of chromium hexavalent ion] which results in increased lactate dehydrogenase activity, in Serum (PMID 28988497)
- S-allylcysteine inhibits the reaction [[Potassium Dichromate results in increased abundance of chromium hexavalent ion] which results in increased lactate dehydrogenase activity], in Serum (PMID 28988497)
- chromium hexavalent ion affects lactate metabolic process, in Seminiferous Tubules (PMID 32679048)
- [chromium hexavalent ion affects lactate metabolic process] which results in decreased abundance of Lactic Acid, in Seminiferous Tubules (PMID 32679048)
- chromium hexavalent ion results in increased L-aspartate:2-oxoglutarate aminotransferase activity, in Liver (PMID 35024197)
- [Potassium Dichromate results in increased abundance of chromium hexavalent ion] which results in increased L-aspartate:2-oxoglutarate aminotransferase activity, in Serum (PMID 28988497, 30974164)
- Resveratrol inhibits the reaction [chromium hexavalent ion results in increased L-aspartate:2-oxoglutarate aminotransferase activity], in Liver (PMID 35024197)
- S-allylcysteine inhibits the reaction [[Potassium Dichromate results in increased abundance of chromium hexavalent ion] which results in increased L-aspartate:2-oxoglutarate aminotransferase activity], in Serum (PMID 28988497)
- [Potassium Dichromate results in increased abundance of chromium hexavalent ion] which results in increased leukocyte migration involved in inflammatory response, in Liver (PMID 30974164)
- Acetylcysteine inhibits the reaction [chromium hexavalent ion results in increased lipid catabolic process], in Kidney (PMID 30236763)
- chromium hexavalent ion results in increased lipid catabolic process, in Kidney (PMID 30236763)
- chromium hexavalent ion results in increased lipid catabolic process, in Sertoli Cells (PMID 32679048)
- [Potassium Dichromate results in increased abundance of chromium hexavalent ion] which affects lipid catabolic process, in Cerebellum (PMID 28988497)
- [[Potassium Dichromate results in increased abundance of chromium hexavalent ion] which affects lipid catabolic process] which results in increased abundance of Malondialdehyde, in Cerebellum (PMID 28988497)
- S-allylcysteine inhibits the reaction [[[Potassium Dichromate results in increased abundance of chromium hexavalent ion] which affects lipid catabolic process] which results in increased abundance of Malondialdehyde], in Cerebellum (PMID 28988497)
- Sirolimus inhibits the reaction [chromium hexavalent ion results in increased lipid catabolic process], in Kidney (PMID 30236763)
- chromium hexavalent ion affects lipid oxidation, in Kidney (PMID 36108929)
- chromium hexavalent ion affects lipid oxidation, in Kidney, Mitochondria (PMID 36108929)
- [chromium hexavalent ion affects lipid oxidation] which results in increased abundance of Malondialdehyde, in Kidney (PMID 36108929)
- [chromium hexavalent ion affects lipid oxidation] which results in increased abundance of Malondialdehyde, in Kidney, Mitochondria (PMID 36108929)
- Ellagic Acid inhibits the reaction [[chromium hexavalent ion affects lipid oxidation] which results in increased abundance of Malondialdehyde], in Kidney (PMID 36108929)
- Ellagic Acid inhibits the reaction [[chromium hexavalent ion affects lipid oxidation] which results in increased abundance of Malondialdehyde], in Kidney, Mitochondria (PMID 36108929)
- [Potassium Dichromate results in increased abundance of chromium hexavalent ion] which affects male gonad development, in Testis (PMID 33675932)
- chromium hexavalent ion results in decreased mitochondrion organization, in Kidney Tubules, Epithelial Cells, Mitochondria (PMID 36108929)
- chromium hexavalent ion results in decreased mitochondrion organization, in Liver, Mitochondria (PMID 35024197)
- Ellagic Acid inhibits the reaction [chromium hexavalent ion results in decreased mitochondrion organization], in Kidney Tubules, Epithelial Cells, Mitochondria (PMID 36108929)
- [Potassium Dichromate results in increased abundance of chromium hexavalent ion] which results in decreased mitochondrion organization, in Testis, Mitochondria (PMID 36849043)
- Resveratrol inhibits the reaction [chromium hexavalent ion results in decreased mitochondrion organization], in Liver, Mitochondria (PMID 35024197)
- chromium hexavalent ion results in decreased NADH dehydrogenase (ubiquinone) activity, in Kidney, Mitochondria (PMID 36108929)
- Ellagic Acid inhibits the reaction [chromium hexavalent ion results in decreased NADH dehydrogenase (ubiquinone) activity], in Kidney, Mitochondria (PMID 36108929)
- chromium hexavalent ion results in increased necroptotic process, in Kidney (PMID 36108929)
- chromium hexavalent ion results in increased necrotic cell death, in Kidney (PMID 36108929)
- Ellagic Acid inhibits the reaction [chromium hexavalent ion results in increased necrotic cell death], in Kidney (PMID 36108929)
- [Potassium Dichromate results in increased abundance of chromium hexavalent ion] which results in increased necrotic cell death, in Liver (PMID 28988497, 30974164)
- S-allylcysteine inhibits the reaction [[Potassium Dichromate results in increased abundance of chromium hexavalent ion] which results in increased necrotic cell death], in Liver (PMID 28988497)
- chromium hexavalent ion results in increased ovarian follicle atresia, in Ovarian Follicle (PMID 25568306)
- chromium hexavalent ion affects ovarian follicle development, in Ovarian Follicle (PMID 24530425)
- chromium hexavalent ion results in increased positive regulation of apoptotic process, in Oocytes (PMID 25568306)
- chromium hexavalent ion results in increased positive regulation of cellular response to oxidative stress, in Placenta (PMID 28077780)
- [zinc chromate results in increased abundance of chromium hexavalent ion] which results in increased positive regulation of double-strand break repair via homologous recombination, in Lung (PMID 38867691)
- chromium hexavalent ion results in increased positive regulation of hydrogen peroxide biosynthetic process, in Placenta (PMID 28077780)
- chromium hexavalent ion affects pyruvate metabolic process, in Seminiferous Tubules (PMID 32679048)
- [chromium hexavalent ion affects pyruvate metabolic process] which results in decreased abundance of Pyruvic Acid, in Seminiferous Tubules (PMID 32679048)
- chromium hexavalent ion affects reactive oxygen species metabolic process, in Kidney (PMID 36108929)
- [chromium hexavalent ion affects reactive oxygen species metabolic process] which results in increased abundance of Reactive Oxygen Species, in Kidney (PMID 36108929)
- Ellagic Acid inhibits the reaction [[chromium hexavalent ion affects reactive oxygen species metabolic process] which results in increased abundance of Reactive Oxygen Species], in Kidney (PMID 36108929)
- chromium hexavalent ion affects regulation of cell proliferation involved in embryonic placenta development, in Trophoblasts (PMID 28077780)
- chromium hexavalent ion affects regulation of chorionic trophoblast cell proliferation, in Trophoblasts (PMID 28077780)
- chromium hexavalent ion affects retinoic acid metabolic process, in Seminiferous Tubules (PMID 32679048)
- [chromium hexavalent ion affects retinoic acid metabolic process] which results in decreased abundance of Tretinoin, in Seminiferous Tubules (PMID 32679048)
- chromium hexavalent ion results in decreased succinate dehydrogenase (ubiquinone) activity, in Kidney, Mitochondria (PMID 36108929)
- Ellagic Acid inhibits the reaction [chromium hexavalent ion results in decreased succinate dehydrogenase (ubiquinone) activity], in Kidney, Mitochondria (PMID 36108929)
- chromium hexavalent ion results in decreased superoxide dismutase activity, in Sertoli Cells (PMID 32679048)
- chromium hexavalent ion results in decreased superoxide dismutase activity, in Kidney (PMID 36108929)
- chromium hexavalent ion results in decreased superoxide dismutase activity, in Liver (PMID 35024197)
- Ellagic Acid inhibits the reaction [chromium hexavalent ion results in decreased superoxide dismutase activity], in Kidney (PMID 36108929)
- [Potassium Dichromate results in increased abundance of chromium hexavalent ion] which results in decreased superoxide dismutase activity (PMID 28988497)
- [Potassium Dichromate results in increased abundance of chromium hexavalent ion] which results in decreased superoxide dismutase activity, in Testis (PMID 36849043)
- Resveratrol inhibits the reaction [chromium hexavalent ion results in decreased superoxide dismutase activity], in Liver (PMID 35024197)
- S-allylcysteine inhibits the reaction [[Potassium Dichromate results in increased abundance of chromium hexavalent ion] which results in decreased superoxide dismutase activity] (PMID 28988497)
- chromium hexavalent ion affects testosterone biosynthetic process, in Serum (PMID 32679048)
- [chromium hexavalent ion affects testosterone biosynthetic process] which results in decreased abundance of Testosterone, in Serum (PMID 32679048)
- [sodium bichromate results in increased transition metal ion transport] which results in increased abundance of chromium hexavalent ion, in Stomach (PMID 21437922)
- [sodium bichromate results in increased transition metal ion transport] which results in increased abundance of chromium hexavalent ion, in Colon (PMID 21437922)
- [Potassium Dichromate results in increased abundance of chromium hexavalent ion] which results in increased vacuole organization, in Liver (PMID 30974164)
